Organism: Streptococcus pneumoniae (strain JJA)

Sub-pathway: 5-amino-1-(5-phospho-D-ribosyl)imidazole from N(2)-formyl-N(1)-(5-phospho-D-ribosyl)glycinamide
Step 2 of 2: Phosphoribosylformylglycinamidine cyclo-ligase, gene purM (SPJ_0079), UniProt C1CBM4, EC 6.3.3.1
  2-formamido-N(1)-(5-O-phospho-beta-D-ribosyl)acetamidine + ATP = 5-amino-1-(5-phospho-beta-D-ribosyl)imidazole + ADP + phosphate + H(+) [RHEA:23032]
  Location: Cytoplasm
  Evidence for the pathway: by sequence model

Sub-pathway: 5-amino-1-(5-phospho-D-ribosyl)imidazole-4-carboxamide from 5-amino-1-(5-phospho-D-ribosyl)imidazole-4-carboxylate
Step 1 of 2: Phosphoribosylaminoimidazole-succinocarboxamide synthase, gene purC (SPJ_0075), UniProt C1CBM0, EC 6.3.2.6
  5-amino-1-(5-phospho-D-ribosyl)imidazole-4-carboxylate + L-aspartate + ATP = (2S)-2-[5-amino-1-(5-phospho-beta-D-ribosyl)imidazole-4-carboxamido]succinate + ADP + phosphate + 2 H(+) [RHEA:22628]
  Evidence for the pathway: by sequence model

Sub-pathway: 5-formamido-1-(5-phospho-D-ribosyl)imidazole-4-carboxamide from 5-amino-1-(5-phospho-D-ribosyl)imidazole-4-carboxamide (10-formyl THF route)
Step 1 of 1: Bifunctional purine biosynthesis protein PurH, gene purH (SPJ_0082), UniProt C1CBM7, EC 2.1.2.3, 3.5.4.10
  (6R)-10-formyltetrahydrofolate + 5-amino-1-(5-phospho-beta-D-ribosyl)imidazole-4-carboxamide = 5-formamido-1-(5-phospho-D-ribosyl)imidazole-4-carboxamide + (6S)-5,6,7,8-tetrahydrofolate [RHEA:22192]
  IMP + H2O = 5-formamido-1-(5-phospho-D-ribosyl)imidazole-4-carboxamide [RHEA:18445]
  Evidence for the pathway: by sequence model

Sub-pathway: IMP from 5-formamido-1-(5-phospho-D-ribosyl)imidazole-4-carboxamide
Step 1 of 1: Bifunctional purine biosynthesis protein PurH, gene purH (SPJ_0082), UniProt C1CBM7, EC 2.1.2.3, 3.5.4.10
  (6R)-10-formyltetrahydrofolate + 5-amino-1-(5-phospho-beta-D-ribosyl)imidazole-4-carboxamide = 5-formamido-1-(5-phospho-D-ribosyl)imidazole-4-carboxamide + (6S)-5,6,7,8-tetrahydrofolate [RHEA:22192]
  IMP + H2O = 5-formamido-1-(5-phospho-D-ribosyl)imidazole-4-carboxamide [RHEA:18445]
  Evidence for the pathway: by sequence model

Pathway: IMP biosynthesis via de novo pathway (purine metabolism) in Streptococcus pneumoniae (strain JJA).
